A glycan

Properties:
- Mass: 2143.9 (Asn)
- Composition: (GlcNAc)2 (LFuc)1 (Man)9 (Xyl)1 (Asn)1

This glycan is (GlcNAc)2 (LFuc)1 (Man)9 (Xyl)1 (Asn)1.
KEGG glycan G11898

Cross-references:
- CCSD
- GlyTouCan: G65324YV
- JCGGDB: JCGG-STR025956
